Reaction: NAD(P) (MNXM137) + D-arabinofuranose (MNXM163347) = NAD(P)H (MNXM162231) + D-arabinono-1,4-lactone (MNXM778)
Not balanced or not checked.
Compounds:
- NAD(P) (MNXM137; metacycM:NAD-P-OR-NOP), C21H25N7O14P2*, charge -1, SMILES [*]O[C@@H]1[C@H](O)[C@@H](COP(=O)([O-])OP(=O)([O-])OC[C@H]2O[C@@H]([N+]3=CC=CC(C(N)=O)=C3)[C@H](O)[C@@H]2O)O[C@H]1N1C=NC2=C(N)N=CN=C21
- D-arabinofuranose (MNXM163347; chebi:79054), C5H10O5, charge 0, SMILES OC[C@H]1OC(O)[C@@H](O)[C@@H]1O
- NAD(P)H (MNXM162231; metacycM:NADH-P-OR-NOP), C21H26N7O14P2*, charge -2, SMILES [*]O[C@@H]1[C@H](O)[C@@H](COP(=O)([O-])OP(=O)([O-])OC[C@H]2O[C@@H](N3C=CCC(C(N)=O)=C3)[C@H](O)[C@@H]2O)O[C@H]1N1C=NC2=C1N=CN=C2N
- D-arabinono-1,4-lactone (MNXM778; chebi:16292), C5H8O5, charge 0, SMILES O=C1O[C@H](CO)[C@@H](O)[C@@H]1O

The same reaction in each source database:
- MetaCyc: D-arabinofuranose + NAD(P)+ = D-arabinono-1,4-lactone + NAD(P)H + H+
- ModelSEED: NAD-P-OR-NOP + D-arabinofuranose = H+ + D-Arabinono-1,4-lactone + NADH-P-OR-NOP

Names: D-arabinose 1-dehydrogenase [NAD(P)(+)]
EC numbers: 1.1.1.117 (D-arabinose 1-dehydrogenase [NAD(P)(+)])
Source identifiers: MetaCyc 1.1.1.117-RXN, ModelSEED rxn44521
MetaNetX MNXR114880
